Pathway figure: FoxO1 activates Tlr4 inflammatory pathway in macrophages and affects insulin resistance
Paper: Nuclear FoxO1 inflames insulin resistance. John E Dominy, et al. EMBO J. 2010 Dec 15;29(24):4068-4069. PMC3018800, Figure 1

Caption: FoxO1 activates Tlr4 inflammatory pathway in macrophages and affects insulin resistance. Nuclear FoxO1 induces expression of genes encoding for proteins in the Tlr4 signalling pathway sensitizing macrophages to LPS (infection) and free fatty acids (diet). Once activated, Tlr4 signalling increases gene expression and secretion of pro-inflammatory cytokines, which promote insulin resistance in cell types such as adipocytes.
